PAU21 (SGD:S000005921)
Organism: Saccharomyces cerevisiae S288C
Type: Gene Ontology causal activity model

Annotated activities:
- PAU21 has no recorded biological process [GO_REF:0000015]
- PAU21 has no recorded molecular function [GO_REF:0000015]
Other statements:
- PAU21 (located in cytosol) [PMID 26928762]